MNXR201338: reaction in the MetaNetX namespace

Reaction: reduced [NADPH--hemoprotein reductase] (MNXM1090405) + (22S)-22-hydroxycampesterol (MNXM1371627) + O2 (MNXM735438) = oxidized [NADPH--hemoprotein reductase] (MNXM1090406) + (22R,23R)-22,23-dihydroxycampesterol (MNXM1371988) + H2O (WATER)
Not balanced or not checked.

The same reaction in each source database:
- Rhea 69827: (22S)-22-hydroxycampesterol + reduced [NADPH--hemoprotein reductase] + O2 = (22R,23R)-22,23-dihydroxycampesterol + oxidized [NADPH--hemoprotein reductase] + H2O + H(+)
